Type: protein
Organism: Homo sapiens

Targets:
1. [this protein] up-regulates the quantity of 3-hydroxyoctadecanoyl-CoA (small molecule) by chemical modification. PMID 31616255
2. [this protein] down-regulates the quantity of palmitoyl-CoA (small molecule) by chemical modification. PMID 31616255

Regulator: ELOVL1
Identifier: Q9BW60
Protein name: Very long chain fatty acid elongase 1